Organism: Homo sapiens
Cofactors: Heme
EC: 1.14.13.99

## Reactions catalysed
24-Hydroxycholesterol + NADPH + Oxygen => (24R)-Cholest-5-ene-3-β,7-α,24-triol   + NADP + Water

## Function
Involved in the bile acid metabolism. Has a preference for 24-hydroxycholesterol, and converts it into a 7-alpha-hydroxylated product.

Enzyme or complex: 24-hydroxycholesterol 7-alpha-hydroxylase (CYP39A1, UniProt Q9NYL5)